Phosphoinositide signaling pathway in renal collecting duct cells
PMC6843035

Possible Homo sapiens genes, matched automatically to the figure's text: ITPR1, ITPR3, PIP5K1A, PIP5K1C, PI4KA, PLCB4, PI4KB, PRKCE, PRKCH, P2RY2, PRKD1
